Ligand: interleukin 17B (IL17B)
Organism: Homo sapiens

Receptors in cell-cell communication lists:
1. IL17RB (Interleukin-17 receptor B): listed by Kirouac 2010